Deltonin
KEGG compound C08894

[Properties]
  Formula: C45H72O17
  Exact mass: 884.4770
  Mol weight: 885.04

[Classification]
  Phytochemical compounds > Terpenoids > Steroids > Spirostan

[Cross-references]
  CAS: 55659-75-1
  PubChem: 11087
  ChEBI: 4389
  KNApSAcK: C00003571
  NIKKAJI: J617.408F
